Reaction: 6beta,17beta-dihydroxyandrost-4-en-3-one (MNXM1107925) + Flavin (MNXM729101) + H2O (WATER) = testosterone (MNXM1363892) + Reduced flavin (MNXM728242) + O2 (MNXM735438)
Not balanced or not checked.
Compounds:
- 6beta,17beta-dihydroxyandrost-4-en-3-one (MNXM1107925; chebi:34477), C19H28O3, charge 0, SMILES C[C@]12CC[C@H]3[C@@H](C[C@@H](O)C4=CC(=O)CC[C@@]43C)[C@@H]1CC[C@@H]2O
- Flavin (MNXM729101; seedM:cpd11630), C12H9N4O2*, charge 0, SMILES [*]N1C2=CC(C)=C(C)C=C2N=C2C(=O)NC(=O)N=C21
- H2O (WATER; mnx:WATER), H2O, charge 0, SMILES [H]O[H]
- testosterone (MNXM1363892; chebi:17347), C19H28O2, charge 0, SMILES C[C@]12CC[C@H]3[C@@H](CCC4=CC(=O)CC[C@@]43C)[C@@H]1CC[C@@H]2O
- Reduced flavin (MNXM728242; seedM:cpd21035), C12H11N4O2*, charge 0, SMILES [*]N1C2=CC(C)=C(C)C=C2NC2C(=O)NC(=O)N=C21
- O2 (MNXM735438; chebi:15379), O2, charge 0, SMILES O=O

The same reaction in each source database:
- ModelSEED: O2 + Testosterone + Reduced flavin = H2O + H+ + 6beta-Hydroxytestosterone + Flavin

Names: unspecific monooxygenase
EC numbers: 1.14.14.1 (unspecific monooxygenase)
Source identifiers: ModelSEED rxn41460
MetaNetX MNXR184069
